EC 3.2.1.8: endo-1,4-beta-xylanase (BRENDA) (part 20 of 24)
Reaction: (Xylbeta(1-4))n + H2O = (Xylbeta(1-4))n-m + (Xylbeta(1-4))m

Singh, S.; Pillay, B.; Dilsook, V.; Prior, B.A. Production and properties of hemicellulases by a Thermomyces lanuginosus strain (2000), J. Appl. Microbiol., 88, 975-982 .
Organisms: Thermomyces lanuginosus, Thermomyces lanuginosus SSBP
Substrates and products: birch wood xylan + H2O -> ? [Thermomyces lanuginosus, Thermomyces lanuginosus SSBP]; carboxymethyl cellulose + H2O -> ? [Thermomyces lanuginosus, Thermomyces lanuginosus SSBP]
Function: physiological function (strain produces beta-xylanase activity of 59600 nkat/ml when cultivated on a medium containing corn cobs as substrate and yeast extract as nitrogen source, at pH 6.5 and 50°C. Lower beta-xylanase activities are produced after growth on other xylan substrates, sugars and soluble starch) [Thermomyces lanuginosus]
Subunits: x * 24700, SDS-PAGE [Thermomyces lanuginosus]
pH optimum: 6.5 [Thermomyces lanuginosus]
pH range: 5.5-9.5 (more than 90% of maximum activity) [Thermomyces lanuginosus]
Temperature optimum: 70 °C [Thermomyces lanuginosus]
Temperature range: 100 °C (40% of maximum activity) [Thermomyces lanuginosus]
pH stability: 5.5-9 (stable for 30 min) [Thermomyces lanuginosus]
Thermal stability: 70 °C (30 min, stable up to. 120 min, 67% residual activity) [Thermomyces lanuginosus]

Prabhu, K.; Maheshwari, R. Biochemical properties of xylanases from a thermophilic fungus, Melanocarpus albomyces, and their action on plant cell walls (1999), J. Biosci., 24, 461-470 .
Organisms: Melanocarpus albomyces
Substrates and products: delignified bagasse + H2O -> ?; larchwood xylan + H2O -> ?
KM: for larchwood xylan (Km value 0.33 mg/ml, isoform xylanase IA, pH 6.6, 50°C); for larchwood xylan (Km value 1.69 mg/ml, isoform xylanase IIIA, pH 5.6, 50°C)
Specific activity: 44 µmol/min/mg (isoform xylanase IA, pH 6.6, 50°C); 200 µmol/min/mg (isoform xylanase IIIA, pH 5.6, 50°C)
Localisation: extracellular
Post-translational modification: glycoprotein (7% carbohydrate content, isoform xylanase IA); no glycoprotein (isoform xylanase IIIA)
Subunits: x * 24000, SDS-PAGE, isoform xylanase IIIA; x * 38000, SDS-PAGE, isoform xylanase IA
pH optimum: 5.6 (isoform xylanase IIIA); 6.6 (isoform xylanase IA)
Temperature optimum: 65 °C (both isoforms xylanase IA and xylanase IIIA)
pH stability: 5-10 (50°C, stable for 24 h, both isoforms xylanase IA and xylanase IIIA)
Thermal stability: 50 °C (pH 5-10, stable for 24 h, both isoforms xylanase IA and xylanase IIIA)
Purification: from bagasse-grown cultures

Gomes, J.; Gomes, I.; Kreiner, W.; Esterbauer, H.; Sinner, M.; Steiner, W. Production of high level of cellulase-free and thermostable xylanase by a wild strain of Thermomyces lanuginosus using beechwood xylan (1993), J. Biotechnol., 30, 283-297 .
Organisms: Thermomyces lanuginosus
Substrates and products: beechwood xylan + H2O -> ?
Expression: up-regulated (using final optimized medium of 2% xylan, 0.6% meat peptone, 0.12% (NH4)2SO4 and 1.5% KH2PO4 in tap water, a catalytic activity of 9168-9502 nkat/ml medium can be obtained)
pH optimum: 6.5
Temperature optimum: 65 °C
pH stability: 3-9; 5 (50°C, 51 h, 60% residual activity); 6.5 (50°C, 51 h, 100% residual activity); 8 (50°C, 51 h, 90% residual activity)
Thermal stability: 50 °C (pH 6.5, 51 h, 100% residual activity)

Gomes, D.; Gomes, J.; Steiner, W. Production of highly thermostable xylanase by a wild strain of thermophilic fungus Thermoascus aurantiacus and partial characterization of the enzyme (1994), J. Biotechnol., 37, 11-22 .
Organisms: Thermoascus aurantiacus, Thermoascus aurantiacus BT 2079
Expression: up-regulated (optimized medium composition for production of xylanase is 3.24% wheat straw (steam pretreated, particle size approx. 0.25 mm), 1.32% pharmamedia and 0.49% KH2PO4, leading to 5347.4 nkat/ml of xylanase, 3.0 nkat/ml of beta-xylosidase, 1.0 nkat/ml of acetyl esterase, 89.7 nkat/ml of acetyl xylan esterase and 3.5 nkat/ml of alpha-arabinosidase activities) [Thermoascus aurantiacus]
Localisation: extracellular [Thermoascus aurantiacus]
Source tissue: culture filtrate [Thermoascus aurantiacus]
pH optimum: 5 [Thermoascus aurantiacus]
pH range: 3-9 (more than 80% of maximum activity) [Thermoascus aurantiacus]
Temperature optimum: 80 °C [Thermoascus aurantiacus]
Temperature range: 50 °C (assay at, about 70% of maximum activity) [Thermoascus aurantiacus]
Thermal stability: 70 °C (half-life 204 h) [Thermoascus aurantiacus]

Natesh, R.; Bhanumoorthy, P.; Vithayathil, P.J.; Sekar, K.; Ramakumar, S.; Viswamitra, M.A. Crystal structure at 1.8 A resolution and proposed amino acid sequence of a thermostable xylanase from Thermoascus aurantiacus (1999), J. Mol. Biol., 288, 999-1012 .
Organisms: Thermoascus aurantiacus
Protein: XYNA (P23360)
Crystal structure: to 1.8 A resolution. The active site consists of two glutamate residues located at the C-terminus end of the beta-barrel, conforming to the double displacement mechanism for the enzyme action. A disulfide bond and more than ten salt bridges are present. The salt bridge Arg124-Glu232, which is almost buried, bridges the beta-strands b4 and b7 where the catalytic glutamate residues reside, and may play a key role in the stability and activity at elevated temperature. A proline residue in the middle of the alpha-helix a6 may be contributing to better packing

Sutay Kocabas, D.; Guder, S.; Ozben, N. Purification strategies and properties of a low-molecular weight xylanase and its application in agricultural waste biomass hydrolysis (2015), J. Mol. Catal. B, 115, 66-75 .
Organisms: Mycothermus thermophilus, Mycothermus thermophilus ATCC 16454
Substrates and products: beechwood xylan + H2O -> ? [Mycothermus thermophilus, Mycothermus thermophilus ATCC 16454]; birchwood xylan + H2O -> ? (73% of the activity with beechwood xylan) [Mycothermus thermophilus, Mycothermus thermophilus ATCC 16454]; corn cob + H2O -> ? (56% of the activity with wheat bran) [Mycothermus thermophilus]; cotton stalk + H2O -> ? (8.5% of the activity with wheat bran) [Mycothermus thermophilus]; purified xylanase shows the maximum specificity for beechwood xylan and wheat bran. No substrates: avicel, carboxymethyl cellulose [Mycothermus thermophilus, Mycothermus thermophilus ATCC 16454]; oat spelt xylan + H2O -> ? (87% of the activity with beechwood xylan) [Mycothermus thermophilus, Mycothermus thermophilus ATCC 16454]; sun flower stalk + H2O -> ? (11% of the activity with wheat bran) [Mycothermus thermophilus]; wheat bran + H2O -> ? [Mycothermus thermophilus, Mycothermus thermophilus ATCC 16454]
KM: for beechwood xylan (Km value 2.4 mg/ml, 60°C, pH not specified in the publication) [Mycothermus thermophilus]
Specific activity: 3869 µmol/min/mg (60°C, pH not specified in the publication) [Mycothermus thermophilus]
Localisation: extracellular [Mycothermus thermophilus]
Subunits: x * 21000, SDS-PAGE [Mycothermus thermophilus]
pH optimum: 6.5 [Mycothermus thermophilus]
Temperature optimum: 65 °C [Mycothermus thermophilus]
pI: 8.6 (isoelectric focusing) [Mycothermus thermophilus]

Ali, U.; Ibrahim, Z.; Isaac, G. Ethanol and xylitol production from xylanase broth of Thermomyces lanuginosus grown on some lignocellulosic wastes using Candida tropicalis EMCC2 (2013), Life Sci. J., 10, 968-978 .
Organisms: Thermomyces lanuginosus
Expression: up-regulated (Thermomyces lanuginosus A72 shows xylanase activity (411 U/ml) on cane bagasse (1.0%) as carbon source, while Thermomyces lanuginosus YMN72 produces highest xylanase activity (428 U/ml) when grown on corn cobs (1.5%) as carbon source. Both strains reach a maximum value of xylanase activity at pH 6.6. Sodium nitrate (0.3 % w/v) is the best nitrogen source for Thermomyces lanuginosus A72, where xylanase activity reaches 563U/mg., ammonium nitrate (0.1% w/v) is the best nitrogen source for Thermomyces lanuginosus YMN72 giving 946U/ml. Gamma radiation increases xylanase production)
Application: degradation (maximum saccharification is obtained from treatment of cane bagasse by partially purified xylanase from Thermomyces lanuginosus A72 and Thermomyces lanuginosus YMN72 after 24 hrs of incubation. The maximum production of ethanol and xylitol is obtained after 48 and 24 h fermentation giving 22.48 g/l and 13.54 g/l, respectively, in enzyme broth of Thermomyces lanuginosus YMN72 using Candida tropicalis EMCC2)

Chanwicha, N.; Katekaew, S.; Aimi, T.; Boonlue, S. Purification and characterization of alkaline xylanase from Thermoascus aurantiacus var. levisporus KKU-PN-I2-1 cultivated by solid-state fermentation (2015), Mycoscience, 56, 309-318 .
Organisms: Thermoascus aurantiacus var. levisporus, Thermoascus aurantiacus var. levisporus KKU-PN-I2-1
Substrates and products: beechwood xylan + H2O -> ? [Thermoascus aurantiacus var. levisporus, Thermoascus aurantiacus var. levisporus KKU-PN-I2-1]; no substrates: cellulose powder, carboxymethyl cellulose and avicel [Thermoascus aurantiacus var. levisporus, Thermoascus aurantiacus var. levisporus KKU-PN-I2-1]; oat spelt xylan + H2O -> ? [Thermoascus aurantiacus var. levisporus, Thermoascus aurantiacus var. levisporus KKU-PN-I2-1]
Metals and ions: Cu2+ (5 mM, 121% of initial activity, 10 mM, 69% residual activity) [Thermoascus aurantiacus var. levisporus]
Activators (+): EDTA (5 mM, 118% of initial activity) [Thermoascus aurantiacus var. levisporus]
Inhibitors (-): Cu2+ (5 mM, 121% of initial activity, 10 mM, 69% residual activity) [Thermoascus aurantiacus var. levisporus]; Fe2+ (5 mM, 74% residual activity) [Thermoascus aurantiacus var. levisporus]; Hg2+ (5 mM, no residual activity) [Thermoascus aurantiacus var. levisporus]; Zn2+ (5 mM, 74% residual activity) [Thermoascus aurantiacus var. levisporus]
KM: 40.9 mM for beechwood xylan (pH 9.0, 60°C) [Thermoascus aurantiacus var. levisporus]
Specific activity: 861 µmol/min/mg (substrate oat spelt xylan, pH 9.0, 60°C) [Thermoascus aurantiacus var. levisporus]; 2560 µmol/min/mg (substrate beechwood xylan, pH 9.0, 60°C) [Thermoascus aurantiacus var. levisporus]
Localisation: extracellular [Thermoascus aurantiacus var. levisporus]
Subunits: x * 27000, SDS-PAGE [Thermoascus aurantiacus var. levisporus]
pH optimum: 9 [Thermoascus aurantiacus var. levisporus]
pH range: 7-9 (more than 70% of maximum activity) [Thermoascus aurantiacus var. levisporus]
Temperature optimum: 60 °C [Thermoascus aurantiacus var. levisporus]
Temperature range: 50 °C (80% of maximum activity) [Thermoascus aurantiacus var. levisporus]
pI: 7.2 (isoelectric focusing) [Thermoascus aurantiacus var. levisporus]
Thermal stability: 50 °C (90 min, 70% residual activity) [Thermoascus aurantiacus var. levisporus]
Names used: alkaline xylanase [Thermoascus aurantiacus var. levisporus]

Hoffmam, Z.; Zanphorlin, L.; Cota, J.; Diogo, J.; Almeida, G.; Damasio, A.; Squina, F.; Murakami, M.; Ruller, R. Xylan-specific carbohydrate-binding module belonging to family 6 enhances the catalytic performance of a GH11 endo-xylanase (2016), New Biotechnol., 33, 467-472 .
Organisms: Bacillus subtilis, Bacillus subtilis 168
Protein: xynA (P18429) [Bacillus subtilis, Bacillus subtilis 168]
Substrates and products: beechwood xylan + H2O -> ? [Bacillus subtilis, Bacillus subtilis 168]; oat spelt xylan + H2O -> ? [Bacillus subtilis, Bacillus subtilis 168]; rye arabinoxylan + H2O -> ? [Bacillus subtilis, Bacillus subtilis 168]
KM: for beechwood xylan (Km value for wild-type 5.84 mg/ml, for chimera carrying a carbohydrate-binding module 4.04 mg/ml, respectively, pH 6.0, 50°C) [Bacillus subtilis]
kcat: 237 s-1 for beechwood xylan (wild-type, pH 6.0, 50°C) [Bacillus subtilis]; 268 s-1 for beechwood xylan (chimera carrying a carbohydrate-binding module, pH 6.0, 50°C) [Bacillus subtilis]
kcat/KM: for beechwood xylan (kcat/Km value for wild-type 40.6 ml/mg/s, for chimera carrying a carbohydrate-binding module 66.4 ml/mg/s, respectively, pH 6.0, 50°C) [Bacillus subtilis]
Specific activity: 0.52 µmol/min/mg (substrate rye arabinoxylan xylan, wild-type, pH 6.0, 50°C) [Bacillus subtilis]; 0.67 µmol/min/mg (substrate oat spelt xylan, wild-type, pH 6.0, 50°C) [Bacillus subtilis]; 0.87 µmol/min/mg (substrate rye arabinoxylan xylan, fusion protein with XylZ CBM domain, pH 6.0, 50°C) [Bacillus subtilis]; 0.88 µmol/min/mg (substrate oat spelt xylan, fusion protein with XylZ CBM domain, pH 6.0, 50°C) [Bacillus subtilis]; 2.58 µmol/min/mg (substrate beechwood xylan, wild-type, pH 6.0, 50°C) [Bacillus subtilis]; 3.03 µmol/min/mg (substrate beechwood xylan, fusion protein with XylZ CBM domain, pH 6.0, 50°C) [Bacillus subtilis]
Variants: fusion of enzyme with a carbohydrate-binding module from Clostridium thermocellum which exhibits high affinity to xylan. The molecular fusion does not alter the pH and temperature dependence, but leads to an increase of 65% in the catalytic efficiency. As supplement in the commercial cocktail Accellerase1 1500, the chimeric enzyme improves the reducing sugar release by 17% from pretreated sugarcane bagasse [Bacillus subtilis]; construction of a fusion protein with the carbohydrate-binding doamin of xylanase XynZ from Clostridium thermocellum. The fusion does not alter the pH and temperature dependence, but increases the catalytic activity by 65% [Bacillus subtilis]
Cloning: expression in Escherichia coli [Bacillus subtilis]
Purification: from wheat malt [Bacillus subtilis]
Application: degradation (when a fusion protein with the carbohydrate-binding domain of xylanase XynZ from Clostridium thermocellum supplements the commercial cocktail Accellerase1 1500, reducing sugar release is improved by 17% from pretreated sugarcane bagasse) [Bacillus subtilis]
Names used: Xyl11 [Bacillus subtilis]; XynA [Bacillus subtilis]

Rajoka, M.; Huma, T.; Khalid, A.; Latif, F. Kinetics of enhanced substrate consumption and endo-beta-xylanase production by a mutant derivative of Humicola lanuginosa in solid-state fermentation (2005), World J. Microbiol. Biotechnol., 21, 869-876 .
Organisms: Thermomyces lanuginosus
Expression: up-regulated (rice bran supports the maximum production of endo-xylanase followed by wheat straw, canola meal and sunflower meal. Highest yields are 842, 840, 610 and 608 IU per g substrate consumed, respectively.)
Localisation: extracellular

Bokhari, S.; Latif, F.; Rajoka, M. Purification and characterization of xylanases from Thermomyces lanuginosus and its mutant derivative possessing novel kinetic and thermodynamic properties (2009), World J. Microbiol. Biotechnol., 25, 493-502 .
Organisms: Thermomyces lanuginosus
Substrates and products: oat spelt xylan + H2O -> ?
KM: for oat spelt xylan (Km value of wild-type 0.112 mg/ml, of mutant M7 0.098 mg/ml, respectively, pH 6.0, 50°C)
kcat: 5967 s-1 for oat spelt xylan (wild-type, pH 6.0, 50°C); 7159 s-1 for oat spelt xylan (mutant M7, pH 6.0, 50°C)
kcat/KM: for oat spelt xylan (kcat/Km value of wild-type 53279 ml/mg/s, of mutant M7 73048 ml/mg/s, respectively, pH 6.0, 50°C)
Specific activity: 15501 µmol/min/mg (wild-type, pH 6.0, 50°C); 17778 µmol/min/mg (mutant M7, pH 6.0, 50°C)
Variants: random mutagenesis leads to mutant M7 with improved kinetic and thermodynamic properties
Subunits: monomer (1 * 24000, SDS-PAGE)
Molecular weight: 24000 Da (gel filtration)
pH optimum: 7.3 (wild-type); 8.1 (mutant M7)
Temperature optimum: 65 °C (wild-type); 70 °C (mutant M7)

Matsuzawa, T.; Kaneko, S.; Yaoi, K. Improvement of thermostability and activity of Trichoderma reesei endo-xylanase Xyn III on insoluble substrates (2016), Appl. Microbiol. Biotechnol., 100, 8043-8051 .
Organisms: Trichoderma reesei
Protein: codon-optimized gene
Substrates and products: birchwood xylan + H2O -> ?; insoluble oat spelt xylan + H2O -> ?; soluble oat spelt xylan + H2O -> ?
Specific activity: 19.6 µmol/min/mg (wild-type, substrate insoluble oat spelt xylan, pH 6.0, 50°C); 49.3 µmol/min/mg (mutant Q286A/N340Y, substrate insoluble oat spelt xylan, pH 6.0, 50°C); 142 µmol/min/mg (mutant Q286A/N340Y, substrate soluble oat spelt xylan, pH 6.0, 50°C); 143 µmol/min/mg (wild-type, substrate soluble oat spelt xylan, pH 6.0, 50°C)
Variants: the addition of a xylan-binding domain to the C-terminus of Xyn III improves its hydrolytic activity on insoluble xylan; Q286A/N340Y (substantial improvement of thermostability)
Temperature optimum: 55 °C (wild-type); 60 °C (mutant Q286A/N340Y)
Thermal stability: 55 °C (30 min, almost complete loss of activity for wild-type, 9% residual activity for mutant Q286A/N340Y); 60 °C (30 min, 51% residual activity, mutant Q286A/N340Y)
Cloning: expression in Escherichia coli
Names used: Xyn III

Bu, Y.; Cui, Y.; Peng, Y.; Hu, M.; Tian, Y.; Tao, Y.; Wu, B. Engineering improved thermostability of the GH11 xylanase from Neocallimastix patriciarum via computational library design (2018), Appl. Microbiol. Biotechnol., 102, 3675-3685 .
Organisms: Neocallimastix patriciarum
Protein: xynC (Q9UV68)
Substrates and products: beechwood xylan + H2O -> xylooligosaccharides + ?
Variants: G201L (increase in melting temperature by 8.5 degrees); N38Y/F52W/G56Y/G201L (increase in melting temperature by 14 degrees)
Subunits: x * 25827, mutant N38Y/F52W/G56Y/G201L, calculated, x * 25800, SDS-PAGE
pH optimum: 5 (both wild-type and mutant N38Y/F52W/G56Y/G201L)
Temperature optimum: 55 °C (wild-type); 65 °C (mutant N38Y/F52W/G56Y/G201L)
Thermal stability: 65 °C (20 min, wild-type, 70% loss of activity, mutant N38Y/F52W/G56Y/G201L, about 10% loss of activity)
Cloning: expression in Escherichia coli

Rashamuse, K.; Sanyika Tendai, W.; Mathiba, K.; Ngcobo, T.; Mtimka, S.; Brady, D. Metagenomic mining of glycoside hydrolases from the hindgut bacterial symbionts of a termite (Trinervitermes trinervoides) and the characterization of a multimodular beta-1,4-xylanase (GH11) (2017), Biotechnol. Appl. Biochem., 64, 174-186 .
Organisms: uncultured bacterium
Protein: A0A127JBT0
Substrates and products: beechwood xylan + H2O -> ?
KM: for beechwood xylan (Km value 1.2 mg/ml for wild-type, 2.8 mg/ml for mutant XylA, 1.9 mg/ml for mutant XylB, pH 6.0, 50°C)
kcat: 38.9 s-1 for beechwood xylan (mutant XylA, pH 6.0, 50°C); 49.6 s-1 for beechwood xylan (mutant XylB, pH 6.0, 50°C); 55.3 s-1 for beechwood xylan (wild-type, pH 6.0, 50°C)
kcat/KM: for beechwood xylan (kcat/Km value 47 ml/mg/s for wild-type, 13.9 ml/mg/s for mutant XylA, 26.1 ml/mg/s for mutant XylB, pH 6.0, 50°C)
Variants: construction of truncated mutants, lacking the carbohydrate binding module CBM, which functions to selectively bind insoluble xylan and increase the rate of hydrolysis. Xyl1A corresponds to the GH11 domain coding sequence, Xyl1B corresponds to the GH11 and the CBM1 domain coding sequences, and Xyl1C corresponds to the two CBM coding sequences
Subunits: x * 55000, wild-type, x * 28000, mutant XylA, x * 40000, mutant XylB, x * 26000, mutant XylC, SDS-PAGE
pH optimum: 6
pH range: 5-8 (more than 80% of maximum activity)
Temperature optimum: 50 °C
Temperature range: 30-60 °C (more than 60% of maximum activity)

Wikiera, A.; Mika, M.; Starzynska-Janiszewska, A.; Stodolak, B. Endo-xylanase and endo-cellulase-assisted extraction of pectin from apple pomace (2016), Carbohydr. Polym., 142, 199-205 .
Organisms: Trichoderma viride
Source tissue: commercial preparation
Application: food industry (extraction of pectins from apple pomace with monoactive preparation of endoxylanase and endcellulase. Pectin extracted with endocellulase has 1.5fold lower molecular mass but contains significantly more galacturonic acid (70.5%) of a high degree of methylation (66.3%). The simultaneous application of both enzymatic preparations results in their cooperation, leading to a decrease of both the extraction efficiency and the molecular mass of pectin. This pectin displays the highest galacturonic acid (74.7%) and rhamnose contents)

Mangan, D.; Cornaggia, C.; Liadova, A.; McCormack, N.; Ivory, R.; McKie, V.A.; Ormerod, A.; McCleary, B.V. Novel substrates for the automated and manual assay of endo-1,4-beta-xylanase (2017), Carbohydr. Res., 445, 14-22 .
Organisms: Aspergillus niger, Cellvibrio mixtus, Neocallimastix patriciarum
Protein: xynA (P55329) [Aspergillus niger]; xynC (O68541) [Cellvibrio mixtus]; XYNA (P29127) [Neocallimastix patriciarum]
Substrates and products: 4-nitrophenyl 4,6-O-(3-oxobutylidene)-beta-D-glucosyl-(1->4)-[(1->4)-beta-D-xylopentaoside] + H2O -> ? [Aspergillus niger, Neocallimastix patriciarum, Cellvibrio mixtus]; beechwood xylan + H2O -> ? (136% of the activity with xyloheptaose) [Cellvibrio mixtus]; beechwood xylan + H2O -> ? (161% of the activity with xyloheptaose) [Neocallimastix patriciarum]; beechwood xylan + H2O -> ? (91% of the activity with xyloheptaose) [Aspergillus niger]; no substrate: xylotriose [Aspergillus niger, Neocallimastix patriciarum, Cellvibrio mixtus]; wheat arabinoxylan + H2O -> ? (117% of the activity with xyloheptaose) [Neocallimastix patriciarum]; wheat arabinoxylan + H2O -> ? (48% of the activity with xyloheptaose) [Cellvibrio mixtus]; wheat arabinoxylan + H2O -> ? (84% of the activity with xyloheptaose) [Aspergillus niger]; xyloheptaose + H2O -> ? [Aspergillus niger, Neocallimastix patriciarum, Cellvibrio mixtus]; xylohexaose + H2O -> ? (81% of the activity with xyloheptaose) [Aspergillus niger]; xylohexaose + H2O -> ? (98% of the activity with xyloheptaose) [Neocallimastix patriciarum]; xylohexaose + H2O -> ? (99% of the activity with xyloheptaose) [Cellvibrio mixtus]; xylopentaose + H2O -> ? (45% of the activity with xyloheptaose) [Aspergillus niger]; xylopentaose + H2O -> ? (49% of the activity with xyloheptaose) [Neocallimastix patriciarum]; xylopentaose + H2O -> ? (54% of the activity with xyloheptaose) [Cellvibrio mixtus]; xylotetraose + H2O -> ? (1% of the activity with xyloheptaose) [Neocallimastix patriciarum]; xylotetraose + H2O -> ? (14% of the activity with xyloheptaose) [Cellvibrio mixtus]; xylotetraose + H2O -> ? (8% of the activity with xyloheptaose) [Aspergillus niger]
KM: 0.166 mM for 4-nitrophenyl 4,6-O-(3-oxobutylidene)-beta-D-glucosyl-(1->4)-[(1->4)-beta-D-xylopentaoside] (pH 6.0, 50°C) [Neocallimastix patriciarum]
pH optimum: 4.5 [Aspergillus niger]; 6 [Neocallimastix patriciarum]; 6.5 [Cellvibrio mixtus]
Temperature optimum: 50 °C [Neocallimastix patriciarum, Cellvibrio mixtus]; 60 °C [Aspergillus niger]
Application: analysis (enzyme coupled assay procedure, using substrate 4-nitrophenyl 4,6-O-(3-oxobutylidene)-beta-D-glucosyl-(1->4)-[(1->4)-beta-D-xylopentaoside] and release of 4-nitrophenol by beta-xylosidase) [Aspergillus niger, Neocallimastix patriciarum, Cellvibrio mixtus]
Names used: XynA [Aspergillus niger, Neocallimastix patriciarum]; XynC [Cellvibrio mixtus]

Kim, D.Y.; Lee, S.H.; Lee, M.J.; Cho, H.Y.; Lee, J.S.; Rhee, Y.H.; Shin, D.H.; Son, K.H.; Park, H.Y. Genetic and functional characterization of a novel GH10 endo-beta-1,4-xylanase with a ricin-type beta-trefoil domain-like domain from Luteimicrobium xylanilyticum HY-24 (2018), Int. J. Biol. Macromol., 106, 620-628 .
Organisms: Luteimicrobium xylanilyticum
Protein: A0A286LNP2
Substrates and products: beechwood xylan + H2O -> ?; birchwood xylan + H2O -> xylotetraose + xylotriose + xylobiose + xylose (product: hydrolysis product composition is 1.4% xylose, 37.1% xylobiose, 58.9% xylotriose and 2.6% xylotetraose); activity decreases in the following order: oat spelt xylan, beechwood xylan, birchwood xylan, wheat arabinoxylan. No substrates: xyloglucan, carboxymethylcellulose, locust beangum, and 4-nitrophenyl sugar derivatives; oat spelt xylan + H2O -> ?; wheat arabinoxylan + H2O -> ?; xylohexaose + H2O -> xylopentaose + xylotetraose + xylotriose + xylobiose + xylose (product: hydrolysis product composition is 1.2% xylose, 29.8% xylobiose, 56.4% xylotriose, 10.9% xylotetraose and 1.7% xylopentaose); xylopentaose + H2O -> xylopentaose + xylotetraose + xylotriose + xylobiose + xylose (product: hydrolysis product composition is 1.2% xylose, 38.4% xylobiose, 49.1% xylotriose, 6.7% xylotetraose and 4.6% xylopentaose); xylotetraose + H2O -> xylotetraose + xylotriose + xylobiose + xylose (product: hydrolysis product composition is 1.9% xylose, 34.9% xylobiose, 49.2% xylotriose and 14.0% xylotetraose)
Metals and ions: stimulation or inhibition by 1 mM of Ca2+,Ni2+, Zn2+, Mg2+, Mn2+, Sn2+, Ba2+, Co2+, and Fe2+ is marginal
Activators (+): Triton X-100 (0.5%, about 120% of initial activity); Tween 80 (0.5%, about 120% of initial activity)
Inhibitors (-): Hg2+ (1 mM, complete loss of activity); stimulation or inhibition by 1 mM of Ca2+,Ni2+, Zn2+, Mg2+, Mn2+, Sn2+, Ba2+, Co2+, and Fe2+ is marginal; N-bromosuccinimide (5 mM, complete loss of activity)
KM: for oat spelt xylan (Km value 1.3 mg/ml, pH 6.0, 65°C); for beechwood xylan (Km value 1.4 mg/ml, pH 6.0, 65°C); for birchwood xylan (Km value 1.5 mg/ml, pH 6.0, 65°C); for wheat arabinoxylan (Km value 2.8 mg/ml, pH 6.0, 65°C)
kcat: 85 s-1 for wheat arabinoxylan (pH 6.0, 65°C); 222 s-1 for birchwood xylan (pH 6.0, 65°C); 248 s-1 for beechwood xylan (pH 6.0, 65°C); 390 s-1 for oat spelt xylan (pH 6.0, 65°C)
kcat/KM: for birchwood xylan (kcat/Km value 153 ml/mg/s, pH 6.0, 65°C); for beechwood xylan (kcat/Km value 178 ml/mg/s, pH 6.0, 65°C); for wheat arabinoxylan (kcat/Km value 30 ml/mg/s, pH 6.0, 65°C); for oat spelt xylan (kcat/Km value 309 ml/mg/s, pH 6.0, 65°C)
Specific activity: 74.8 µmol/min/mg (substrate oat spelt xylan, C-terminal truncated mutant, pH 6.0, 65°C); 254 µmol/min/mg (substrate oat spelt xylan, wild-type, pH 6.0, 65°C)
Variants: construction of a deletion mutant lacking the C-terminal ricin-type beta-trefoil lectin domain-like part. Mutant shows a decrease in binding capacities to lignin and insoluble polysaccharides
Subunits: x * 49000, SDS-PAGE, recombinant protein, x * 50480, calculated
pH optimum: 5 (C-terminal truncated mutant); 6 (wild-type)
Temperature optimum: 45 °C (C-terminal truncated mutant); 65 °C (wild-type)
Thermal stability: 40 °C (C-terminal truncated mutant, loss of activity above 40°C); 60 °C (1 h, 80% residual activity)
Cloning: expression in Escherichia coli
Names used: xylM

Liu, X.; Liu, T.; Zhang, Y.; Xin, F.; Mi, S.; Wen, B.; Gu, T.; Shi, X.; Wang, F.; Sun, L. Structural insights into the thermophilic adaption mechanism of endo-1,4-beta-xylanase from Caldicellulosiruptor owensensis (2018), J. Agric. Food Chem., 66, 187-193 .
Organisms: Caldicellulosiruptor owensensis, Caldicellulosiruptor owensensis DSM 13100
Protein: Calow_0124 (E4Q2A4) [Caldicellulosiruptor owensensis, Caldicellulosiruptor owensensis DSM 13100]
Substrates and products: beechwood xylan + H2O -> ? [Caldicellulosiruptor owensensis, Caldicellulosiruptor owensensis DSM 13100]; birchwood xylan + H2O -> ? [Caldicellulosiruptor owensensis, Caldicellulosiruptor owensensis DSM 13100]
pH optimum: 7 [Caldicellulosiruptor owensensis]
Temperature optimum: 90 °C [Caldicellulosiruptor owensensis]
Thermal stability: 80 °C (half-life 1 h) [Caldicellulosiruptor owensensis]
Crystal structure: to 2.1 A resolution,. The thermostability may be due to the increased overall protein rigidity resulting from the reduced length and fluctuation of Loop 7 [Caldicellulosiruptor owensensis]
Cloning: expression in Escherichia coli [Caldicellulosiruptor owensensis]
Names used: Calow_0124 [Caldicellulosiruptor owensensis]; XynA [Caldicellulosiruptor owensensis]

Wu, H.; Cheng, X.; Zhu, Y.; Zeng, W.; Chen, G.; Liang, Z. Purification and characterization of a cellulase-free, thermostable endo-xylanase from Streptomyces griseorubens LH-3 and its use in biobleaching on eucalyptus kraft pulp (2018), J. Biosci. Bioeng., 125, 46-51 .
Organisms: Streptomyces griseorubens, Streptomyces griseorubens LH-3
Substrates and products: birchwood xylan + H2O -> ? [Streptomyces griseorubens, Streptomyces griseorubens LH-3]
Metals and ions: Fe2+ (5 mM, 113% of initial activity) [Streptomyces griseorubens]; Mg2+ (5 mM, 110% of initial activity) [Streptomyces griseorubens]
Inhibitors (-): Al3+ (5 mM, 25% of initial activity) [Streptomyces griseorubens]; Ca2+ (5 mM, 76% of initial activity) [Streptomyces griseorubens]; Cu2+ (5 mM, 73% of initial activity) [Streptomyces griseorubens]; Hg2+ (5 mM, 8% of initial activity) [Streptomyces griseorubens]
KM: for birchwood xylan (Km value 1.44 mg/ml, pH 5.0, 50°C) [Streptomyces griseorubens]
Specific activity: 434 µmol/min/mg (pH 5.0, 50°C) [Streptomyces griseorubens]
Subunits: monomer (1 * 45500, SDS-PAGE) [Streptomyces griseorubens]
Molecular weight: 45500 Da (gel filtration) [Streptomyces griseorubens]
pH optimum: 5 [Streptomyces griseorubens]
pH range: 4-8 (more than 80% of maxiumum activity) [Streptomyces griseorubens]
Temperature optimum: 60 °C [Streptomyces griseorubens]
Thermal stability: 50 °C (1 h, 60% residual activity) [Streptomyces griseorubens]
Application: degradation (application of enzyme for biobleaching of Eucalyptus kraft pulp, the xylanase increases the brightness of the pulp by 14.5% and reduces the kappa number by 24.5%) [Streptomyces griseorubens]

Gagoski, D.; Shi, Z.; Nielsen, L.K.; Vickers, C.E.; Mahler, S.; Speight, R.; Johnston, W.A.; Alexandrov, K. Cell-free pipeline for discovery of thermotolerant xylanases and endo-1,4-beta-glucanases (2017), J. Biotechnol., 259, 191-198 .
Organisms: Bacillus subtilis, Humicola insolens, Thermothielavioides terrestris
Substrates and products: azurin-labelled birchwood xylan + H2O -> ? [Bacillus subtilis, Humicola insolens, Thermothielavioides terrestris]
Cloning: expression in Escherichia coli [Bacillus subtilis, Humicola insolens, Thermothielavioides terrestris]
Application: analysis (construction of a pipeline based on Leishmania tarentolae cell-free system to characterize 30 putative thermostable endo-1,4-beta-glucanases and xylanases identified in public genomic databases. The system uses high-throughput assays for glucanase and xylanase activities that rely on solubilisation of labelled particulate substrates performed in multiwell plates) [Bacillus subtilis, Humicola insolens, Thermothielavioides terrestris]

Boonyapakron, K.; Jaruwat, A.; Liwnaree, B.; Nimchua, T.; Champreda, V.; Chitnumsub, P. Structure-based protein engineering for thermostable and alkaliphilic enhancement of endo-beta-1,4-xylanase for applications in pulp bleaching (2017), J. Biotechnol., 259, 95-102 .
Organisms: unidentified microorganism
Protein: derived from the termite gut symbiont metagenome
Substrates and products: beechwood xylan + H2O -> ?
kcat: 1210 s-1 for beechwood xylan (wild-type, pH 8.0, 50°C)
Variants: E142H (complete loss of activity); E244A (1% of wild-type activity); E244H (complete loss of activity); K231R/K223R/K227R (145% of wild-type activity); K73R/K185R (133% of wild-type activity); K73R/K185R/K231R/K223R/K227R (146% of wild-type activity); T28C/T60C (171% of wild-type activity, 2-3fold increases in bagasse hydrolysis at pH 9.0 and 60°C compared to the wild-type); T28C/T60C/T48F/L59F (134% of wild-type activity); T28C/T60C/T77C/E249C (158% of wild-type activity, 2-3fold increases in bagasse hydrolysis at pH 9.0 and 60°C compared to the wild-type); V5N/V6N/K7R/K223R/K227R (130% of wild-type activity); V5N/V6N/K7R/K223R/K227R/T28C/T60C (154% of wild-type activity)
Crystal structure: molecular modeling of structure
Names used: Xyn12.2

de Queiroz Brito Cunha, C.C.; Gama, A.R.; Cintra, L.C.; Bataus, L.A.M.; Ulhoa, C.J. Improvement of bread making quality by supplementation with a recombinant xylanase produced by Pichia pastoris (2018), PLoS ONE, 13, e0192996 .
Organisms: Streptomyces sp.
Protein: xynBS27 (D1FNQ6)
Substrates and products: beechwood xylan + H2O -> ?; oat spelt xylan + H2O -> ?
Metals and ions: Ba2+ (5 mM, 142% of initial activity); Mg2+ (5 mM, 135% of initial activity); NH4Cl (5 mM, 142% of initial activity)
Activators (+): 2-mercaptoethanol (5 mM, 152% of initial activity)
Inhibitors (-): Ag+ (5 mM, no residual activity); Cu2+ (5 mM, 72% residual activity); Hg2+ (5 mM, 34% residual activity); Mn2+ (5 mM, 54% residual activity); SDS (5 mM, 51% residual activity); xylose (40 mM, 81% residual activity)
KM: for beechwood xylan (Km value 12.4 mg/ml, pH 6.0, 50°C)
Subunits: x * 20000, SDS-PAGE
pH optimum: 6
pH range: 4.5-8.5 (more than 60% of maximum activity)
Temperature optimum: 75 °C
Cloning: expression in Pichia pastoris
Purification: recombinant protein
Application: food industry (use of enzyme as an additive in the bread making process leads to a decrease in firmness, stiffness and consistency, and improvements in specific volume and reducing sugar content)
Names used: XynBS27